Caption: Simplified representation of the CCM pathway in E. coli of Edwards and Palsson (). Fluxes characterizing the membranar transport [Metabolite(e) ↔ Metabolite(c)] and the exchange with environment have been omitted from the plot (see Maria et al., for details, and for explanations regarding the numbered reactions). [e], environment; [c], cytosol. Adapted from Maria et al. (, ) courtesy of CABEQ Jl. The considered 72 metabolites, the stoichiometry of the 95 numbered reactions, and the net fluxes for specified conditions are given by Maria et al. (). The pink rectangle indicates the chemical node inducing glycolytic oscillations (after Termonia and Ross, ,; see also Maria et al., ). Notations + and − denote the feedback positive or negative regulatory loops, respectively. Glc, glucose; F6P, fructose-6-phosphate; FDP, fructose-1,6-biphosphate; V1–V3, reaction rates indicated in .
Paper: In silico Determination of Some Conditions Leading to Glycolytic Oscillations and Their Interference With Some Other Processes in E. coli Cells. Gheorghe Maria. Front Chem. 2020;8:526679. PMC7655968, F1
Pathway figure: Simplified representation of the CCM pathway in E
